Possible Homo sapiens genes, matched automatically to the figure's text: TAM, FLT4, SLA, EMD

Caption: Schematic presentation of strategy for SLA-PEB biosynthesis in E. coli. a Pathway for SLA-PEB biosynthesis. The pathway for SLA-PEB is divided into two modules: the endogenous heme pathway and the heterologous SLA pathway. GSA glutamate-1-semialdehyde, ALA 5-aminolevulinic acid, PBG porphobilinogen, HMB hydroxymethylbilane, HemA glutamyl-tRNA reductase, HemL glutamate-1-semialdehyde aminotransferase, HemB 5-aminolevulinic acid dehydratase, HemC porphobilinogen deaminase, HemD uroporphyrinogen III synthase, HemE uroporphyrinogen decarboxylase, HemF coproporphyrinogen III oxidase, HemG protoporphyrin oxidase, HemH ferrochelatase, Ho1 heme oxygenase 1, pebS phycoerythrobilin synthase, CpcS lyase. b Plasmid construction: the four genes required for SLA-PEB biosynthesis were cloned into the plasmids pCDFDuet-1 and pRSFDuet-1 or into a single plasmid pRSFDuet-1
Paper: Metabolic engineering of Escherichia coli for efficient biosynthesis of fluorescent phycobiliprotein. Huaxin Chen, et al. Microb Cell Fact. 2019;18:58. PMC6425641, Fig. 1
Pathway figure: Schematic presentation of strategy for SLA-PEB biosynthesis in E
